Reaction: diphosphate + a ribonucleoside = a ribonucleoside 5'-phosphate + phosphate
Not balanced or not checked.
Compounds:
- diphosphate (MNXM11; chebi:33019), HO7P2, charge -3, SMILES [H]OP(=O)([O-])OP(=O)([O-])[O-]
- a ribonucleoside (MNXM730837; chebi:18254), C5H9O4*, charge 0, SMILES [*][C@@H]1O[C@H](CO)[C@@H](O)[C@H]1O
- a ribonucleoside 5'-phosphate (MNXM737908; chebi:58043), C5H8O7P*, charge -2, SMILES [*][C@@H]1O[C@H](COP(=O)([O-])[O-])[C@@H](O)[C@H]1O
- phosphate (MNXM9; chebi:43474), HO4P, charge -2, SMILES [H]OP(=O)([O-])[O-]

The same reaction in each source database:
- MetaCyc: a purine ribonucleoside + diphosphate = a purine ribonucleoside 5'-monophosphate + phosphate + H+

Names: diphosphate-purine nucleoside kinase
EC numbers: 2.7.1.143 (diphosphate-purine nucleoside kinase)
Source identifiers: MetaCyc 2.7.1.143-RXN
MetaNetX MNXR115184
